Pathway: gluconeogenesis
Organism: Bartonella henselae (strain ATCC 49882 / DSM 28221 / CCUG 30454 / Houston 1) (Rochalimaea henselae)

Class: Carbohydrate biosynthesis

Member: Glucose-6-phosphate isomerase, gene pgi (BH01370), UniProt Q8L1Z9, EC 5.3.1.9
  alpha-D-glucose 6-phosphate = beta-D-fructose 6-phosphate [RHEA:11816]
  Location: Cytoplasm
  Evidence for the pathway: by sequence model
Member: Triosephosphate isomerase, gene tpiA (BH05680), UniProt Q8L1Z5, EC 5.3.1.1
  D-glyceraldehyde 3-phosphate = dihydroxyacetone phosphate [RHEA:18585]
  Location: Cytoplasm
  Function: Involved in the gluconeogenesis. Catalyzes stereospecifically the conversion of dihydroxyacetone phosphate (DHAP) to D-glyceraldehyde-3-phosphate (G3P).
  Evidence for the pathway: by sequence model
